Organism: Rhizobiales
Source: RegPrecise 3
Regulator type: Transcription factor
Regulation mode: repressor
Genomes: Mesorhizobium loti MAFF303099 (5 genes); Rhizobium sp. NGR234 (1 genes); Agrobacterium tumefaciens str. C58 (Cereon) (4 genes); Rhizobium leguminosarum bv. viciae 3841 (4 genes); Bradyrhizobium japonicum USDA 110 (4 genes); Mesorhizobium sp. BNC1 (6 genes); Sinorhizobium meliloti 1021 (4 genes); Rhizobium etli CFN 42 (4 genes)
Most common sites: ATTTTCTCGACTGTCGAGAAAAA, ATTTTTTCGAGACCCGAAAAAAA, ATTTTTTCGAGCCTCGAAAAAAC, TTTTTTTCGAGCCTCGGAATAAA, TTTATTCCGAGGCTCGAAAAAAA, GTTTTTTCGAGGCTCGAAAAAAT

Regulated gene orthologs, most conserved first:
- xylR (Xylose repressor XylR, ROK family): 7 of 8 genomes (mlr3714, Atu3577, RL3623, bll2268, Meso_3115, SMb20901, RHE_CH03171)
- xylF (Xylose ABC transporter, periplasmic xylose-binding protein XylF): 7 of 8 genomes (mll3713, NGR_c24220, Atu3576, RL3624, Meso_3114, SMb20902, RHE_CH03172)
- xylH (Xylose ABC transporter, permease protein XylH): 6 of 8 genomes (mll3711, Atu3575, RL3625, Meso_3113, SMb20903, RHE_CH03173)
- xylG (Xylose ABC transporter, ATP-binding protein XylG): 6 of 8 genomes (mll3710, Atu3574, RL3626, Meso_3112, SMb20904, RHE_CH03174)
- xylB (Xylulose kinase (EC 2.7.1.17)): 2 of 8 genomes (mlr5033, Meso_2819)
- xylF2 (Xylose ABC transporter, periplasmic xylose-binding protein XylF2): 1 of 8 genomes (blr2269)
- xylG2 (D-xylose transport ATP-binding protein XylG2): 1 of 8 genomes (blr2270)
- xylH2 (Xylose ABC transporter, permease protein XylH2): 1 of 8 genomes (blr2271)
- xylA (Xylose isomerase (EC 5.3.1.5)): 1 of 8 genomes (Meso_2820)

Regulog: XylR - Rhizobiales
Biological process: Xylose utilization
Effector: Xylose
Regulator family: ROK
